Possible Homo sapiens genes, matched automatically to the figure's text: CCND1, GRB2, CRK, CDH1, CDC42, RHO, MMP9, SCARA5, SRC

Caption: The physiological function of SCARA5 is to inhibit the activity of the FAK signaling pathway by physically associating with FAK. In this way, downregulation of SCARA5 due to epigenetic and genetic events in HCC may contribute to tumorigenesis and progression, possibly by activating the FAK signaling pathway via initiation of the FAK-Src-Cas complex tyrosine phosphorylation cascade, along with increased MMP-9 activity. Based on the published data (, , –), the activating FAK-Src-Cas complex leads to tumor growth and metastasis, by promoting cell motility, invasion, cell cycle progression, survival, angiogenesis, and epithelial-to-mesenchymal transition, possibly through the secondary signaling pathways (indicated in bold). Cdc42, cell division cycle 42; CRK, v-crk sarcoma virus CT10 oncogene homolog (avian); DOCK180, dedicator of cytokinesis 1 (also known as DOCK1); Grb2, growth factor receptor-bound protein 2; PKL, paxillin kinase linker.
Paper: Genetic and epigenetic silencing of SCARA5 may contribute to human hepatocellular carcinoma by activating FAK signaling             . Jian Huang, et al. J Clin Invest. 2010 Jan 4;120(1):223-241. PMC2798676, F10
Pathway figure: Genetic and epigenetic silencing of SCARA5 may contribute to human hepatocellular carcinoma by activating FAK signaling
